EC 1.2.3.4: oxalate oxidase (BRENDA) (part 3 of 4)
Reaction: oxalate + O2 + 2 H+ = 2 CO2 + H2O2

Expression:
- up-regulated (enzyme activity is very low at 96 h after imbibition, and then increases significantly with a maximum at 240 h); Oryza sativa [Zhang 2010]
- up-regulated (expression is induced by methanol); Gelatoporia subvermispora [Moussatche 2011]

Localisation:
- apoplast; Triticum aestivum [Wan 2009, Wakabayashi 2011]
- cell wall; Zea mays, Hordeum vulgare, Triticum aestivum [Vuletic 2000, Zhou 1998, Caliskan 2004, Wakabayashi 2011]
- cell wall (stained after incubation with 4-chloro-1-naphthol); Hordeum vulgare, Secale cereale [Betsche 2005]
- cell wall (stained after incubation with 4-chloro-1-naphtol); Triticum aestivum [Betsche 2005]
- cytoplasm; Triticum aestivum [Wan 2009]
- cytosol; Hordeum vulgare, Musa acuminata [Whittaker 2002, Pundir 1993, Chiriboga 1966]
- membrane; Amaranthus spinosus [Goyal 1999, Pundir 1999]
- membrane localization close to the membranous structures of the cell membranes; Abortiporus biennis [Graz 2020]
- peroxisome; Helianthus annuus [Maksoud 1996]
- vacuole; Abortiporus biennis [Graz 2020]

Source tissue:
- no activity in non-germinated or germinated seeds or cultivated calli; Calotropis procera [Freitas 2017]
- callus; Triticum aestivum [Caliskan 2004]
- coleoptile; Oryza sativa [Zhang 2010]
- embryo (When embryos are cultured together with endosperms (endosperm-supported culture, ES), the percentage of callus induction is significantly lower than that when embryos are cultured in the absence of endosperm (non-endosperm-supported culture, NES). The activity of oxalate oxsidase in the callus of ES culture is higher than that in the callus of NES culture, suggesting that the activity of oxalate oxidase may be a parameter for selection of calli with potential for plantlet regeneration); Triticum aestivum [Chen 2006]
- embryo (after 24 h of induction on auxin-containing medium gl-OXO activity is readily detectable within the embryo, particularly within the coleorhiza and on the residual cells of the suspensor); Triticum aestivum [Caliskan 2004]
- hypocotyl (callus); Helianthus annuus [Maksoud 1996]
- latex; Calotropis procera [Freitas 2017]
- leaf; Amaranthus spinosus, Sorghum sp., Sorghum bicolor, Costus pictus, Oryza sativa [Goyal 1999, Pundir 1999, Satyapal 1993, Satyapal; Pundir 1993, Pundir 1989, Pundir 2008, Bhambi 2007, Godara 2008, Sathishraj 2012, Kumar 2011, Li 2015, Zhang 2013]
- leaf (leaves of seedlings); Sorghum bicolor [Singh 2006]
- mesophyll (leaf); Hordeum vulgare [Zhou 1998]
- mycelium; Abortiporus biennis [Graz 2009]
- radicle; Triticum aestivum, Hordeum vulgare, Zea mays, Avena sativa, Triticum spelta [Betsche 2005]
- radicle (fresh or heat dried (55°C for 16 h, with T increased in 5°C steps to reach 75°C) radicles are used. Heat drying reduces the rate of oxalate degradation activity by approximately half. Deep-freezing the radicles to -20°C does not lead to any loss of oxalate degradation activity within 4 weeks of storage); Secale cereale [Betsche 2005]
- root; Zea mays, Hordeum vulgare, Sorghum sp., Sorghum bicolor, Oryza sativa [Vuletic 2000, Kotsira 1997, Pundir 1989, Singh 2002, Burrell 2007, Chauhan 2013, Zhang 2013]
- root (barley root cDNA libary); Hordeum vulgare [Turhan 2005]
- root tip (root border cells (RBC)); Hordeum vulgare [Tamas 2005]
- seed; Triticum aestivum, Hordeum vulgare [Cassland 2004]
- seedling; Sorghum sp., Sorghum bicolor, Hordeum vulgare, Triticum aestivum [Pundir 1989, Singh 2006, Pundir 2008, Winestrand 2011, Kumar 2011, Wakabayashi 2011]
- seedling (commercially available oxalate oxidase from barley seedlings); Hordeum vulgare [Chipps 2005]
- seedling (cuttings from 4 week old seedlings); Phaseolus vulgaris [Chipps 2005]
- seedling (cuttings from seedlings and 3-year old plants); Phaseolus coccineus [Chipps 2005]
- seedling (different developmental stages were examined (complete seedling with radicles) with the oxalate degradation rate being similarly high for 4-8-old seedlings); Secale cereale [Betsche 2005]
- shoot; Triticum aestivum [Wakabayashi 2011]
- stem; Beta vulgaris, Sorghum sp., Phaseolus coccineus [Varalakshmi 1995, Pundir 1989, Chipps 2005]

Post-translational modification:
- 2 potential N-glycosylation sites; Triticum aestivum [Cassland 2004]
- 2 potential N-glycosylation sites, only one of them is probably glycosylated; Hordeum vulgare [Cassland 2004]
- glycoprotein; Triticum aestivum, Sorghum bicolor [Pan 2007, Kumar 2011]
- glycoprotein (3 kDa carbohydrate per 1 mol protein); Hordeum vulgare [Whittaker 2002]
- glycoprotein (carbohydrates make up approximately 30% of the enzymes mass); Gelatoporia subvermispora [Moussatche 2011]
- glycoprotein (sequence of isofrm GLP1 contains a putative glycoslyation site at Asn66, of isoform GLP2 at Asn41 and Asn57, respectively); Calotropis procera [Freitas 2017]
- glycoprotein several possible N-glycosylation sites are predicted; Abortiporus biennis [Graz 2020]

Variants:
- A242E the mutant shows 5% of the wild type oxidase activity; Gelatoporia subvermispora [Moomaw 2013]
- D241A the mutant contains 17% of the Mn2+ content of the recombinant wild type enzyme and 7% of the wild type oxidase activity; Gelatoporia subvermispora [Moomaw 2013]
- D241S inactive; Gelatoporia subvermispora [Moomaw 2013]
- E216Q (mutant exhibits a 200fold loss in decarboxylase activity and a 10fold increase in oxalate oxidase activity); Bacillus subtilis [Burrell 2007]
- N75A (reduced activity to 2.4% of the wild type level); Hordeum vulgare [Opaleye 2006]
- N85A (reduced activity to 0.5% of the wild type level); Hordeum vulgare [Opaleye 2006]
- R169K inactive; Gelatoporia subvermispora [Moomaw 2013]
- R349K inactive; Gelatoporia subvermispora [Moomaw 2013]
- S49A (nonglycosylated oxalate oxidase is produced by site-directed mutagenesis (S49A)); Hordeum vulgare [Whittaker 2007]
- S49A (the mutant retains essentially full enzyme activity but exhibits altered protein-protein interactions); Triticum aestivum [Pan 2007]

Subunits:
- NaCl stress does not affect the number of subunits of the enzyme; Sorghum bicolor [Singh 2006]
- x * 120000, SDS-PAGE; Rhododendron mucronatum [Sakamoto 2015]
- x * 22700, isoform GLP1, calculated from sequence. x * 21900, isoform GLP2, calculated from sequence; Calotropis procera [Freitas 2017]
- x * 45000, calculated from amino acid sequence; Gelatoporia subvermispora [Moussatche 2011]
- x * 58000, SDS-PAGE; Abortiporus biennis [Graz 2016]
- x * 66000, SDS-PAGE; Gelatoporia subvermispora [Moussatche 2011]
- dimer (alpha2, 2 * 62000, SDS-PAGE); Sorghum sp. [Satyapal; Pundir 1993]
- dimer (alpha2, 2 * 65000, SDS-PAGE); Amaranthus spinosus [Goyal 1999]
- hexamer (alpha6, 6 * 26000, SDS-PAGE); Hordeum vulgare [Whittaker 2002]
- hexamer (alpha6, 6 * 65500, SDS-PAGE); Gelatoporia subvermispora [Aguilar 1999]
- homodecamer (10 * 24100, isoform OXO1, calculated from amino acid sequence); Oryza sativa [Li 2015]
- homodecamer (10 * 24200, isoform OXO4, calculated from amino acid sequence); Oryza sativa [Li 2015]
- homodecamer (10 * 24300, isoform OXO2, calculated from amino acid sequence); Oryza sativa [Li 2015]
- homodecamer (10 * 25900, isoform OXO1, SDS-PAGE); Oryza sativa [Li 2015]
- homodecamer (10 * 27200, isoform OXO2, SDS-PAGE); Oryza sativa [Li 2015]
- homodecamer (10 * 27400, isoform OXO4, SDS-PAGE); Oryza sativa [Li 2015]
- homodimer (2 * 62000, SDS-PAGE); Sorghum bicolor [Kumar 2011]
- homooctamer (8 * 24000, isoform OXO3, calculated from amino acid sequence); Oryza sativa [Li 2015]
- homooctamer (8 * 27100, isoform OXO3, SDS-PAGE); Oryza sativa [Li 2015]
- octamer (alpha8, 8 * 38000, SDS-PAGE); Pseudomonas sp. [Koyama 1988]
- oligomer (migrates as an oligomer, most likly a hexamer); Hordeum vulgare [Chipps 2005]
- pentamer (alpha5, 5 * 25000, SDS-PAGE); Hordeum vulgare [Requena 1998, Kotsira 1997]
- x * 48500, calculated from sequence; Abortiporus biennis [Graz 2020]

Molecular weight:
- the molecular weight is not affected by NaCl stress; Sorghum bicolor [Singh 2006]
- 100000 Da (gene HvOxOa, SDS-PAGE); Hordeum vulgare [Zhou 1998]
- 120000 Da (x * 120000, SDS-PAGE); Rhododendron mucronatum [Sakamoto 2015]
- 120200 Da (gel filtration); Sorghum sp. [Satyapal; Pundir 1993]
- 124000 Da (gel filtration); Sorghum bicolor [Kumar 2011]
- 125000 Da (migrates as an oligomer, most likely a hexamer in a 12.5% gel using SDS-PAGE); Hordeum vulgare [Chipps 2005]
- 130000 Da (gel filtration); Amaranthus spinosus [Goyal 1999]
- 140000 Da (gel filtration); Hordeum vulgare [Whittaker 2002]
- 222700 Da (isoform OXO3, gel filtration); Oryza sativa [Li 2015]
- 235100 Da (isoform OXO1, gel filtration); Oryza sativa [Li 2015]
- 24000 Da; Oryza sativa [Li 2015]
- 24100 Da; Oryza sativa [Li 2015]
- 24200 Da; Oryza sativa [Li 2015]
- 24300 Da; Oryza sativa [Li 2015]
- 25000 Da (alpha5, 5 * 25000, SDS-PAGE); Hordeum vulgare [Requena 1998, Kotsira 1997]
- 25900 Da; Oryza sativa [Li 2015]
- 26000 Da (SDS-PAGE, glyoprotein); Triticum aestivum [Pan 2007]
- 26000 Da (alpha6, 6 * 26000, SDS-PAGE); Hordeum vulgare [Whittaker 2002]
- 27100 Da; Oryza sativa [Li 2015]
- 27200 Da; Oryza sativa [Li 2015]
- 27400 Da; Oryza sativa [Li 2015]
- 287000 Da (isoform OXO2, gel filtration); Oryza sativa [Li 2015]
- 295700 Da (isoform OXO4, gel filtration); Oryza sativa [Li 2015]
- 320000 Da (gel filtration); Pseudomonas sp. [Koyama 1988]
- 38000 Da (alpha8, 8 * 38000, SDS-PAGE); Pseudomonas sp. [Koyama 1988]
- 400000 Da (gel filtration); Gelatoporia subvermispora [Aguilar 1999]
- 45000 Da (x * 45000, calculated from amino acid sequence); Gelatoporia subvermispora [Moussatche 2011]
- 49800 Da (C isoform, calculated from protein sequence); Gelatoporia subvermispora [Escutia 2005]
- 56000 Da (G isoform, SDS-PAGE); Gelatoporia subvermispora [Escutia 2005]
- 58000 Da (x * 58000, SDS-PAGE); Abortiporus biennis [Graz 2016]
- 62000 Da (2 * 62000, SDS-PAGE); Sorghum bicolor [Kumar 2011]
- 62000 Da (alpha2, 2 * 62000, SDS-PAGE); Sorghum sp. [Satyapal; Pundir 1993]
- 65000 Da (alpha2, 2 * 65000, SDS-PAGE); Amaranthus spinosus [Goyal 1999]
- 65500 Da (alpha6, 6 * 65500, SDS-PAGE); Gelatoporia subvermispora [Aguilar 1999]
- 66000 Da (x * 66000, SDS-PAGE); Gelatoporia subvermispora [Moussatche 2011]
- 95000 Da (gene HvOxOb, SDS-PAGE); Hordeum vulgare [Zhou 1998]

pH optimum:
- 2 (at 40°C); Abortiporus biennis [Graz 2016]
- 2.6; Tilletia controversa [Vaisey 1961]
- 3 (isoform OXO3, in succinic acid-NaOH buffer); Oryza sativa [Li 2015]
- 3.2; Zea mays, Hordeum vulgare [Vuletic 2000, Zhou 1998, Pundir 1993]
- 3.2 (free enzyme); Hordeum vulgare [Chauhan 2013]
- 3.5; Amaranthus spinosus, Gelatoporia subvermispora, Hordeum vulgare [Goyal 1999, Aguilar 1999, Chiriboga 1966, Godara 2008]
- 3.5 (isoform OXO2, in succinic acid-NaOH buffer); Oryza sativa [Li 2015]
- 3.8; Hordeum vulgare, Brucella intermedia [Kotsira 1997, Cassland 2010, Kumar 2016]
- 4; Hordeum vulgare, Gelatoporia subvermispora [Whittaker 2002, Moussatche 2011]
- 4 (activity assay); Triticum aestivum [Wan 2009]
- 4 (immobilized protein); Hordeum vulgare [Pundir 1993]
- 4 (in situ, max. rate of oxalate degradation in the liquid phase of a spinach (commercial frozen) preparation, the max. rate of oxalate degradation in spinach suspension and the solid phase is reached at pH 3.5); Secale cereale [Betsche 2005]
- 4 (isoforms OXO1 and OXO4,); Oryza sativa [Li 2015]
- 4 (nanoparticle-bound enzyme); Hordeum vulgare [Chauhan 2013]
- 4-4.5 (maximum activity, in situ at 25°C with a oxalate solution); Secale cereale [Betsche 2005]
- 4.5; Beta vulgaris, Sorghum bicolor [Varalakshmi 1995, Kumar 2011]
- 4.8; Pseudomonas sp. [Koyama 1988]
- 5; Helianthus annuus, Sorghum sp. [Maksoud 1996, Satyapal 1993, Satyapal; Pundir 1993, Pundir 1989]
- 5 (free enzyme); Sorghum bicolor [Singh 2002, Bhambi 2007]
- 5 (native enzyme); Sorghum bicolor [Pundir 2008]
- 5.2 (crude extract); Costus pictus [Sathishraj 2012]
- 5.8 (oxalate oxidase form NaCl stressed seedlings); Sorghum bicolor [Singh 2006]
- 5.8 (partially purified enzyme); Costus pictus [Sathishraj 2012]
- 6.5 (PVC-immobilized enzyme); Sorghum bicolor [Pundir 2008]
- 6.5 (immobilized protein); Beta vulgaris [Varalakshmi 1995]
- 6.5 (polyvinyl alcohol membrane immobilized oxalate oxidase); Sorghum bicolor [Singh 2002]
- 6.5 (the immobilized enzyme shows maximum activity at pH 6.5 when incubated at 40°C for 15 min); Sorghum bicolor [Bhambi 2007]
- 8.5 (isoforms OXO1 and OXO4, in Tris-HCl buffer); Oryza sativa [Li 2015]

pH range:
- 2-3 (100% activity at pH 2.0, 50% activity at pH 3.0, 10% activity at pH 3.5, no activity at pH 4.0); Abortiporus biennis [Graz 2016]
- 2-4.5 (20% activity at pH 2.0 and 4.5); Zea mays [Vuletic 2000]
- 2.5-4.5 (30% activity at pH 2.5 and 4.5); Amaranthus spinosus [Goyal 1999]
- 2.5-4.5 (60% activity at pH 2.5 and 4.5); Gelatoporia subvermispora [Aguilar 1999]
- 2.5-6 (the catalytic efficiency (Vmax/Km) increases continuously to lower pH); Hordeum vulgare [Whittaker 2007]
- 3.5-5.5 (about 57% activity at pH 3.5, 100% activity at pH 4.0, about 82% activity at pH 4.5, about 60% activity at pH 5.0, about 27% activity at pH 5.5); Gelatoporia subvermispora [Moussatche 2011]
- 4-7 (50% activity at pH 4.0 and 7.0); Sorghum sp. [Satyapal; Pundir 1993, Pundir 1989]
- 4.5-7 (approx. 50% of maximal activity at pH 5.0 and pH 7.0, respectively, polyvinyl alcohol membrane immobilized oxalate oxidase); Sorghum bicolor [Singh 2002]

Temperature optimum:
- activation energy 5.084 kcal/mol; Sorghum bicolor [Singh 2006]
- 18-35 °C (in situ, max. rate of oxalate degradation in the liquid phase of a spinach (commercial frozen) preparation, the rate of oxalate degradation in spinach suspension and the solid phase is lower. In fresh spinach (without any heat treatment) little oxalate degradation occurs); Secale cereale [Betsche 2005]
- 30 °C (polyvinyl alcohol membrane immobilized oxalate oxidase); Sorghum bicolor [Singh 2002]
- 30-60 °C (in situ in an oxalate solution); Secale cereale [Betsche 2005]
- 35 °C (immobilized protein); Amaranthus spinosus [Pundir 1999]
- 35 °C (nanoparticle-bound enzyme); Hordeum vulgare [Chauhan 2013]
- 37 °C; Hordeum vulgare, Sorghum bicolor [Cassland 2010, Kumar 2011]
- 37 °C (activity assay); Triticum aestivum [Wan 2009]
- 37 °C (assay of free oxalate oxidase); Amaranthus spinosus [Godara 2008]
- 37 °C (free enzyme); Sorghum bicolor [Singh 2002]
- 40 °C; Amaranthus spinosus, Helianthus annuus, Sorghum sp. [Goyal 1999, Maksoud 1996, Satyapal 1993, Satyapal; Pundir 1993, Pundir 1989]
- 40 °C (free enzyme); Sorghum bicolor, Hordeum vulgare [Bhambi 2007, Chauhan 2013]
- 40 °C (immobilized enzyme); Amaranthus spinosus [Godara 2008]
- 40 °C (native enzyme or PVC-immobilized enzyme); Sorghum bicolor [Pundir 2008]
- 45 °C; Sorghum sp., Costus pictus [Pundir 1984, Sathishraj 2012]
- 60 °C; Abortiporus biennis [Graz 2016]
- 80 °C; Brucella intermedia [Kumar 2016]

Temperature range:
- 20-70 °C (in situ in an oxalate solution at different time intervals of incubation); Secale cereale [Betsche 2005]
- 25-50 °C (50% activity at 25°C and 50°C); Amaranthus spinosus [Goyal 1999]
- 30-80 °C (more than 50% activity between 30 and 70°C); Abortiporus biennis [Graz 2016]
- 5-55 °C (in situ, max. oxalate degradation in the liquid phase of a spinach (commercial frozen) preparation, the rate of oxalate degradation in spinach suspension and the solid phase is lower. In fresh spinach (without any heat treatment) little oxalate degradation occurs); Secale cereale [Betsche 2005]

pI:
- 6.5 (isoform GLP2, calculated from sequence); Calotropis procera [Freitas 2017]
- 6.8 (isoform GLP1, calculated from sequence); Calotropis procera [Freitas 2017]
- calculated from seuquence 4.5; Abortiporus biennis [Graz 2020]

pH stability:
- 3-6; Sorghum sp. [Pundir 1984]
- 5.5-7; Pseudomonas sp. [Koyama 1988]

Thermal stability:
- thermally extremely stable; Hordeum vulgare [Whittaker 2002]
- 4-80 °C (the enzyme is highly stable at 4-80°C for 6 h); Brucella intermedia [Kumar 2016]
- 50 °C (after 10 min 100% activity); Pseudomonas sp. [Koyama 1988]
- 60 °C; Hordeum vulgare [Pundir 1993]
- 60 °C (10 min, 96% recovery); Hordeum vulgare [Kotsira 1997]
- 60 °C (70% activity retained); Musa acuminata [Pundir 1993]
- 60 °C (after 10 min wild type 30% activity, immobilized on PEG1900 55% activity and immobilized on PEG5000 70% activity); Beta vulgaris [Varalakshmi 1995]
- 60 °C (after 10 min, 76% activity); Pseudomonas sp. [Koyama 1988]
- 70 °C (after 10 min 9% activity); Pseudomonas sp. [Koyama 1988]
- 70 °C (isoforms OxO2 and OxO3 still maintain all their activities after being heated at 70°C for 1 h while isoforms OxO1 and OxO4 lose about 30% of their activities); Oryza sativa [Li 2015]
- 70 °C (metal oxide nanoparticles(NP)-bound enzyme retains more activity when subjected to thermal treatment at 70°C for 30 min., retention of activity in the increasing order being 54%, 65%, 76%, and 87% for native, ZnO NPs-, CuO NPs-, and MnO2 NPs-bound enzyme, respectively); Hordeum vulgare [Chauhan 2013]
- 75 °C (80% wild type and 20% immobilized protein); Hordeum vulgare [Pundir 1993]
- 75 °C (after 30 min wild type 60% activity, immobilized protein 27% activity); Amaranthus spinosus [Pundir 1999]
- 80 °C (30 min); Zea mays [Vuletic 2000]
- 89 °C (after 3 min 49% activity); Pseudomonas sp. [Koyama 1988]

Stability:
- after 90 min treatment with trypsin 10% activity retained by free protein, 35% activity retained by immobilized protein on PEG1900 and 30% activity retained by immobilized protein on PEG5000; Beta vulgaris [Varalakshmi 1995]
- based on the absoption changes at 325 nm, it is possible to estimate the half-life of the Mn5+ species at room temperature: t1/2 = 42 h (pH 4) or 95 h (pH 7); Hordeum vulgare [Whittaker 2007]
- enzyme activity of the C isoform is lost in the presence of sodium dodecyl sulfate (SDS); Gelatoporia subvermispora [Escutia 2005]
- immobilized on alkylamine glass; Amaranthus spinosus [Pundir 1999]
- immobilized on PEG1900 and PEG5000; Beta vulgaris [Varalakshmi 1995]
- immobilized on zirkonia coated alkylamine glass, retains 97% of enzyme activity; Hordeum vulgare [Pundir 1993]
- isoforms OxO1-4 are resistant to a treatment with pepsin at 37°C for 30 min at pH 2.0, while the activity of isoform OxO4 is actually increased on pepsin treatment; Oryza sativa [Li 2015]
- the immobilized enzyme on modified mica chip retains 65.35% of the specific activity of free enzyme; Sorghum bicolor [Bhambi 2007]
- the polyvinyl chloride-immobilized enzyme retains 65% of specific activity of free enzyme; Sorghum bicolor [Pundir 2008]

Storage:
- -180°C, several months, no activity loss; Hordeum vulgare [Whittaker 2002]
- -20°C, potassium phosphate buffer pH 6.5, 6 months, no activity loss; Pseudomonas sp. [Koyama 1988]
- 0-4°C, 30 days, 50% activity retained; Sorghum sp. [Pundir 1989]
- 4-8°C, 90 days, native enzyme, up to 70% loss of activity; Hordeum vulgare [Chauhan 2013]
- 4°C, 0.05 M sodium phosphate buffer (pH 6.5), 100 days, the immobilized oxalate oxidase loses 15% of its initial activity-free oxalate oxidase after 150 uses; Sorghum bicolor [Pundir 2008]
- 4°C, 20 days, free protein, complete loss of activity, immobilized protein on PEG1900, 60% activity retained and immobilized protein on PEG5000, 35% activity retained; Beta vulgaris [Varalakshmi 1995]
- 4°C, 3 months, distilled water, free protein, complete loss of activity, immobilized protein, 70% of activity retained; Amaranthus spinosus [Pundir 1999]
- 4°C, under 3 months no loss of activity by free protein, over 2 years immobilized protein; Hordeum vulgare [Pundir 1993]
- 8°C, several months, no activity loss, conversion in 4 months to 23 kDa protein, loss of carbohydrate; Hordeum vulgare [Whittaker 2002]
- room temperature, immobilized oxalate oxidase between folds of filter paper, 30 d, 50% loss of activity; Sorghum bicolor [Singh 2002]

Oxidation stability:
- by treatment with K3Fe(CN)6 decreases activity, desalting restores initial activity; Hordeum vulgare [Whittaker 2002]
- resistant against Na2IrCl6; Hordeum vulgare [Whittaker 2002]

Crystal structure:
- hanging drop vapour diffusion method solution in 50 mM Tris/HCl, pH 8.5, containing 500 mM NaCl with 4.5% (w/v) PEG 2000; Bacillus subtilis [Burrell 2007]
- hanging-drop vapor diffusion method at 18 °C using 1 micro l of protein (10-15 mg/ml) plus 1 micro l reservoir drops an 1-ml reservoirs, native crystals grown from 2.3M (NH4)2SO4 and 5% 2-propanol are rhombohedral, crystals of recombinant protein, grown from 10% polyethylene glycol 4000 and 0.1 M NaAc, pH 4.6, are tetragonal, Asn75-> Ala OXO are grown from 20% 2-propanol, 0.1 M NaAc, pH 4.6, 0.2 M CaCl2, can be cryo-cooled directly and are rhombohedral; Hordeum vulgare [Opaleye 2006]
- in complex with Mn2+ and N3O-donor aminocarboxylate ligands; Hordeum vulgare [Scarpellini 2008]
- modeling of structure and molecular docking of oxalate; Calotropis procera [Freitas 2017]

References:
[Whittaker 2002] Whittaker, M.M.; Whittaker, J.W. Characterization of recombinant barley oxalate oxidase expressed by Pichia pastoris (2002), J. Biol. Inorg. Chem., 7, 136-145.
[Vuletic 2000] Vuletic, M.; Sukalovic, V.H. Characterization of cell wall oxalate oxidase from maize roots (2000), Plant Sci., 157, 257-263.
[Goyal 1999] Goyal, L.; Thakur, M.; Pundir, C.S. Purification and properties of a membrane bound oxalate oxidase from Amaranthus leaves (1999), Plant Sci., 142, 21-28.
[Pundir 1999] Pundir, C.S.; Goyal, L.; Thakur, M.; Bhargava, A.K. Immobilization of Amaranthus leaf oxalate oxidase on alkylamine glass (1999), Indian J. Biochem. Biophys., 36, 449-452.
[Aguilar 1999] Aguilar, C.; Urzua, U.; Koenig, C.; Vicuna, R. Oxalate oxidase from Ceriporiopsis subvermispora: Biochemical and cytochemical studies (1999), Arch. Biochem. Biophys., 366, 275-282.
[Requena 1998] Requena, L.; Bornemann, S. Structure and function studies of oxalate oxidase (1998), Biochem. Soc. Trans., 26, S273.
[Zhou 1998] Zhou, F.; Zhang, Z.; Gregersen, P.L.; Mikkelsen, J.D.; De Neergaard, E.; Collinge, D.B.; Thordal-Christensen, H. Molecular characterization of the oxalate oxidase involved in the response of barley to the powdery mildew fungus (1998), Plant Physiol., 117, 33-41.
[Kotsira 1997] Kotsira, V.P.; Clonis, Y.D. Oxalate oxidase from barley roots: purification to homogeneity and study of some molecular, catalytic, and binding properties (1997), Arch. Biochem. Biophys., 340, 239-249.
[Maksoud 1996] Maksoud, S.A. Partial purification and properties of peroxisomal oxalate oxidase in Helianthus annuus L. callus cultures (1996), Acta Pharm. Turc., 38, 9-15.
[Varalakshmi 1995] Varalakshmi, P.; Lathika, K.M.; Raghavan, K.G.; Singh, B.B. Altered physicochemical characteristics of polyethylene glycol linked beet stem oxalate oxidase (1995), Biotechnol. Bioeng., 46, 254-257.
[Pundir 1993] Pundir, C.S.; Verma, U. Isolation, purification, immobilization of oxalate oxidase and its clinical applications (1993), Hindustan Antibiot. Bull., 35, 173-182.
[Satyapal 1993] Satyapal, S.K.S.; Pundir, C.S. An oxalate oxidase from grain sorghum leaf: use in determination of urinary oxalate (1993), Indian J. Clin. Biochem., 8, 63-67.
[Satyapal; Pundir 1993] Satyapal; Pundir, C.S. Purification and properties of an oxalate oxidase from leaves of grain sorghum hybrid CSH-5 (1993), Biochim. Biophys. Acta, 1161, 1-5.
[Pundir 1989] Pundir, C.S.; Kuchal, N.K. Detection of an oxalate oxidase in grain Sorghum roots (1989), Phytochemistry, 28, 2909-2912.
[Koyama 1988] Koyama, H. Purification and characterization of oxalate oxidase from Pseudomonas sp. OX-53 (1988), Agric. Biol. Chem., 52, 743-748.
[Pundir 1984] Pundir, C.S.; Nath, R. Occurence of an oxalate oxidase in Sorghum leaves (1984), Phytochemistry, 9, 1871-1874.
[Chiriboga 1966] Chiriboga, J. Purification and properties of oxalic acid oxidase (1966), Arch. Biochem. Biophys., 116, 516-523.
[Vaisey 1961] Vaisey, E.B.; Cheldelin, V.H.; Newburgh, R.W. Oxalate oxidation by an obligately parasitic fungus Tilletia contraversa (1961), Arch. Biochem. Biophys., 95, 66-69.
[Singh 2002] Singh, G.; Suman; Tanwar, D.N.; Pundir, C.S. Entrapment of sorghum root oxalate oxidase into polyvinyl alcohol membrane (2002), Indian J. Biochem. Biophys., 39, 397-400.
[Cassland 2004] Cassland, P.; Larsson, S.; Nilvebrant, N.O.; Jonsson, L.J. Heterologous expression of barley and wheat oxalate oxidase in an E. coli trxB gor double mutant (2004), J. Biotechnol., 109, 53-62.
[Caliskan 2004] Caliskan, M.; Turet, M.; Cuming, A.C. Formation of wheat (Triticum aestivum L.) embryogenic callus involves peroxide-generating germin-like oxalate oxidase (2004), Planta, 219, 132-140.
[Chen 2006] Chen, J.; Yue, R.; Xu, H.; Chen, X. Study on plant regeneration of wheat mature embryos under endosperm-supported culture (2006), Agric. Sci. China, 5, 572-578.
[Escutia 2005] Escutia, M.R.; Bowater, L.; Edwards, A.; Bottrill, A.R.; Burrell, M.R.; Polanco, R.; Vicuna, R.; Bornemann, S. Cloning and sequencing of two Ceriporiopsis subvermispora bicupin oxalate oxidase allelic isoforms: implications for the reaction specificity of oxalate oxidases and decarboxylases (2005), Appl. Environ. Microbiol., 71, 3608-3616.
[Betsche 2005] Betsche, T.; Fretzdorff, B. Biodegradation of oxalic acid from spinach using cereal radicles (2005), J. Agric. Food Chem., 53, 9751-9758.
[Opaleye 2006] Opaleye, O.; Rose, R.S.; Whittaker, M.M.; Woo, E.J.; Whittaker, J.W.; Pickersgill, R.W. Structural and spectroscopic studies shed light on the mechanism of oxalate oxidase (2006), J. Biol. Chem., 281, 6428-6433.
[Whittaker 2007] Whittaker, M.M.; Pan, H.Y.; Yukl, E.T.; Whittaker, J.W. Burst kinetics and redox transformations of the active site manganese ion in oxalate oxidase: Implications for the catalytic mechanism (2007), J. Biol. Chem., 282, 7011-7023.
[Singh 2006] Singh, S.; Mishra, S.N.; Pundir, C.S. Purification and properties of oxalate oxidase from NaCl stressed grain sorghum seedlings (2006), J. Plant Biochem. Biotechnol., 15, 55-57.
[Chipps 2005] Chipps, T.J.; Gilmore, B.; Myers, J.R.; Stotz, H.U. Relationship between oxalate, oxalate oxidase activity, oxalate sensitivity, and white mold susceptibility in Phaseolus coccineus (2005), Phytopathology, 95, 292-299.
[Tamas 2005] Tamas, L.; Budikova, S.; Huttova, J.; Mistrik, I.; Simonovicova, M.; Siroka, B. Aluminum-induced cell death of barley-root border cells is correlated with peroxidase- and oxalate oxidase-mediated hydrogen peroxide production (2005), Plant Cell Rep., 24, 189-194.
[Turhan 2005] Turhan, H. Salinity response of transgenic potato genotypes expressing the oxalate oxidase gene (2005), Turk. J. Agric. For., 29, 187-195.
[Burrell 2007] Burrell, M.R.; Just, V.J.; Bowater, L.; Fairhurst, S.A.; Requena, L.; Lawson, D.M.; Bornemann, S. Oxalate decarboxylase and oxalate oxidase activities can be interchanged with a specificity switch of up to 282,000 by mutating an active site lid (2007), Biochemistry, 46, 12327-12336.
[Pundir 2008] Pundir, C.S.; Chauhan, N.S.; Bhambi, M. Activation of polyvinyl chloride sheet surface for covalent immobilization of oxalate oxidase and its evaluation as inert support in urinary oxalate determination (2008), Anal. Biochem., 374, 272-277.
[Pan 2007] Pan, H.Y.; Whittaker, M.M.; Bouveret, R.; Berna, A.; Bernier, F.; Whittaker, J.W. Characterization of wheat germin (oxalate oxidase) expressed by Pichia pastoris (2007), Biochem. Biophys. Res. Commun., 356, 925-929.
[Bhambi 2007] Bhambi, M.; Pundir, C.S. Immobilization of grain-sorghum (Sorghum bicolor, var. CSH-14) leaf oxalate oxidase on to a modified mica chip and its application in the determination of urinary oxalate (2007), Biotechnol. Appl. Biochem., 47, 125-129.
[Scarpellini 2008] Scarpellini, M.; Gaetjens, J.; Martin, O.J.; Kampf, J.W.; Sherman, S.E.; Pecoraro, V.L. Modeling the resting state of oxalate oxidase and oxalate decarboxylase enzymes (2008), Inorg. Chem., 47, 3584-3593.
[Cassland 2010] Cassland, P.; Sjoede, A.; Winestrand, S.; Joensson, L.J.; Nilvebrant, N.O. Evaluation of oxalate decarboxylase and oxalate oxidase for industrial applications (2010), Appl. Biochem. Biotechnol., 161, 255-263.
[Graz 2009] Graz, M.; Jarosz-Wilkolazka, A.; Pawlikowska-Pawlega, B. Abortiporus biennis tolerance to insoluble metal oxides: oxalate secretion, oxalate oxidase activity, and mycelial morphology (2009), Biometals, 22, 401-410.
[Godara 2008] Godara, S.; Pundir, C.S. Urinary & serum oxalate determination by oxalate oxidase immobilized on to affixed arylamine glass beads (2008), Indian J. Med. Res., 127, 370-376.
[Wan 2009] Wan, X.; Tan, J.; Lu, S.; Lin, C.; Hu, Y.; Guo, Z. Increased tolerance to oxidative stress in transgenic tobacco expressing a wheat oxalate oxidase gene via induction of antioxidant enzymes is mediated by H2O2 (2009), Physiol. Plant., 136, 30-44.
[Sathishraj 2012] Sathishraj, R.; Augustin, A. Oxalic acid and oxalate oxidase enzyme in Costus pictus D. Don (2012), Acta Physiol. Plant., 34, 657-667.
[Moussatche 2011] Moussatche, P.; Angerhofer, A.; Imaram, W.; Hoffer, E.; Uberto, K.; Brooks, C.; Bruce, C.; Sledge, D.; Richards, N.G.; Moomaw, E.W. Characterization of Ceriporiopsis subvermispora bicupin oxalate oxidase expressed in Pichia pastoris (2011), Arch. Biochem. Biophys., 509, 100-107.
[Winestrand 2011] Winestrand, S.; Larsson, S.; Cassland, P.; Nilvebrant, N.; J๖nsson, L. Effects of ionic substances in bleaching filtrates and of lignosulfonates on the activity of oxalate oxidase from barley (2011), Eng. Life Sci., 11, 245-252.
[Kumar 2011] Kumar, R.; Hooda, V.; Pundir, C.S. Purification and partial characterization of oxalate oxidase from leaves of forage Sorghum (Sorghum vulgare var. KH-105) seedlings (2011), Indian J. Biochem. Biophys., 48, 42-46.
[Chauhan 2013] Chauhan, N.; Hooda, V.; Pundir, C. In vitro effects of metal oxide nanoparticles on barley oxalate oxidase (2013), J. Nanopart. Res., 15, 1493.
[Wakabayashi 2011] Wakabayashi, K.; Soga, K.; Hoson, T. Cell wall oxalate oxidase modifies the ferulate metabolism in cell walls of wheat shoots (2011), J. Plant Physiol., 168, 1997-2000.
[Zhang 2010] Zhang, J.; Lai, Y.; Liu, E.; Peng, X. Function of oxalate oxidase (OxO) during coleoptile senescence in rice (Oryza sativa L.) (2010), Plant Physiol. Commun., 46, 1040-1044.
[Moomaw 2013] Moomaw, E.W.; Hoffer, E.; Moussatche, P.; Salerno, J.C.; Grant, M.; Immelman, B.; Uberto, R.; Ozarowski, A.; Angerhofer, A. Kinetic and spectroscopic studies of bicupin oxalate oxidase and putative active site mutants (2013), PLoS ONE, 8, e57933.
[Graz 2016] Graz, M.; Rachwal, K.; Zan, R.; Jarosz-Wilkolazka, A. Oxalic acid degradation by a novel fungal oxalate oxidase from Abortiporus biennis (2016), Acta Biochim. Pol., 63, 595-600.
[Sakamoto 2015] Sakamoto, A.; Nishimura, T.; Miyaki, Y.; Watanabe, S.; Takagi, H.; Izumi, S.; Shimada, H. In vitro and in vivo evidence for oxalate oxidase activity of a germin-like protein from azalea (2015), Biochem. Biophys. Res. Commun., 458, 536-542.
[Li 2015] Li, X.C.; Liao, Y.Y.; Leung, D.W.; Wang, H.Y.; Chen, B.L.; Peng, X.X.; Liu, E.E. Divergent biochemical and enzymatic properties of oxalate oxidase isoforms encoded by four similar genes in rice (2015), Phytochemistry, 118, 216-223.
[Zhang 2013] Zhang, X.Y.; Nie, Z.H.; Wang, W.J.; Leung, D.W.; Xu, D.G.; Chen, B.L.; Chen, Z.; Zeng, L.X.; Liu, E.E. Relationship between disease resistance and rice oxalate oxidases in transgenic rice (2013), PLoS ONE, 8, e78348.
[Kumar 2016] Kumar, K.; Belur, P.D. New extracellular thermostable oxalate oxidase produced from endophytic Ochrobactrum intermedium CL6: Purification and biochemical characterization (2016), Prep. Biochem. Biotechnol., 46, 734-739.
[Freitas 2017] Freitas, C.D.T.; Freitas, D.C.; Cruz, W.T.; Porfirio, C.T.M.N.; Silva, M.Z.R.; Oliveira, J.S.; Carvalho, C.P.S.; Ramos, M.V. Identification and characterization of two germin-like proteins with oxalate oxidase activity from Calotropis procera latex (2017), Int. J. Biol. Macromol., 105, 1051-1061 .
[Graz 2020] Graz, M.; Jarosz-Wilkolazka, A.; Pawlikowska-Pawlega, B.; Janusz, G.; Kapral-Piotrowska, J.; Ruminowicz-Stefaniuk, M.; Skrzypek, T.; Zieba, E. Oxalate oxidase from Abortiporus biennis - protein localisation and gene sequence analysis (2020), Int. J. Biol. Macromol., 148, 1307-1315 .